FAD biosynthesis in Pongo abelii (Sumatran orangutan) (Pongo pygmaeus abelii)

Class: Cofactor biosynthesis

Sub-pathway: FAD from FMN
Step 1 of 1: Bifunctional FAD diphosphatase/FAD synthase, gene FLAD1, UniProt Q5RCH4, EC 3.6.1.18, 3.6.1.22, 2.7.7.2
  FMN + ATP + H(+) => FAD + diphosphate [RHEA:17237]
  FAD + H2O => FMN + AMP + 2 H(+) [RHEA:13889]
  NADH + H2O => reduced beta-nicotinamide D-ribonucleotide + AMP + 2 H(+) [RHEA:48868]
  Cofactors: Mg(2+), Co(2+), K(+)
  Location: Cytoplasm, cytosol. Mitochondrion matrix. Nucleus
  Function: This enzyme has two activities: FAD diphosphatase activity and FAD synthase activity. FAD diphosphatase acts on FAD and NADH to produce FMN and NMNH(2-), respectively. FAD synthase catalyzes the adenylation of flavin mononucleotide (FMN) to form flavin adenine dinucleotide (FAD) coenzyme. In addition to its catalytic activities, the protein also facilitates the delivery of FAD to client apo-flavoproteins. The balance between FAD synthesis and hydrolysis may be regulated by redox-sensing cysteine residues. At a much lower rate, FAD synthase catalyzes the reverse pyrophosphorolytic reaction.
